A drug

Properties
  Formula: C11H12N2O2
  Exact mass: 204.0899
  Mol weight: 204.22

Efficacy
  Antidepressant, Supplement (this drug)

This drug is Tryptophan (USP/INN).
KEGG drug D00020
Also called: L-Tryptophan (JP18)

Classification
  Anatomical Therapeutic Chemical (ATC) classification > N NERVOUS SYSTEM > N06 PSYCHOANALEPTICS > N06A ANTIDEPRESSANTS > N06AX Other antidepressants > N06AX02 Tryptophan
  Risk category of Japanese OTC drugs > Third-class OTC drugs > Inorganic and organic chemicals > L-Tryptophan
  Drugs listed in the Japanese Pharmacopoeia > Chemicals

Comment
  Same as: C00078
  ATC code: N06AX02

Cross-references
  CAS: 73-22-3
  PubChem: 7847088
  PDB-CCD: TRP[PDBj]
  LigandBox: D00020
  NIKKAJI: J9.181B
